Biotransformation rule bt0348: [mono-, di-, or tri-halo]cis,cis-Muconate derivative -> Succinate (EAWAG-BBD)

tetrahalo-cis,cis-Muconate -> Malonate
[2-halo]Maleylacetate derivative -> Succinate
3,5-Dichloro-2-methylmuconate -> 2-Methyl-3-oxoadipate
Aerobic Likelihood: Likely
EAWAG-BBD Reaction(s):
Not found
Comments:
This rule handles the cis,cis-muconate (ortho) pathway for the unsubstituted compound, those with a 3-sulfo or 3-carboxy, and most halo derivatives. Most information is found for chloro derivatives; Br and I derivatives are predicted to be degraded in the same way as the Cl derivatives. It includes cycloisomerization of the muconate derivative to form a enelactone (bt0098) or a dienelactone (bt0181 or bt0206), possible isomerization of the enelactone, hydrolysis to form maleylacetate (bt0313), reduction of the double bond (bt0149), addition of CoA, cleavage of acetyl-CoA or haloacetyl-CoA (bt0205), and removal of CoA to form the succinate product. The halide in haloacetate is hydrolytically cleaved to form glycolate. The 2,3,5-trihalodienelactone is predicted to form a halosuccinate, the halide of which is predicted to be hydrolytically cleaved to leave malate, by analogy to chloroacetate. The 2,3,5-trihalomuconate forms the 2,5-dihalodienelactone; further metabolism of this lactone is predicted based on the known metabolism of the 2,3,4,5-tetrachloromuconate. The removal of halogen, carboxyl, and sulfur side groups occurs at different stages of the pathway depending on the substrate (see graphic). This rule also includes the maleylacetate and 2-halomaleylacetate intermediates in this pathway.